iS_1188: Alternate Carbon metabolism
Organism: Shigella flexneri 2a str. 2457T
1 reaction and 2 genes.

1. 2,4-dihydroxyhept-2-ene-1,7-dioic acid aldolase, EC 4.1.2.52
   2,4-Dihydroxyhept-2-enedioate → Pyruvate + Succinic semialdehyde  (cytosol)
   Genes: hpaI [S4649] and S2460

Genes: hpaI, S2460